# FBXO32
Type: protein
Organism: Homo sapiens
Identifier: Q969P5
Protein name: F-box only protein 32

Targets:
FBXO32 up-regulates Muscle_atrophy (phenotype) (indirect). PMID 25096180, PMID 20871233, PMID 11717410
FBXO32 up-regulates the activity of Muscle_atrophy (phenotype) (indirect). PMID 25549588
FBXO32 up-regulates Protein_degradation (phenotype) (indirect). PMID 20871233, PMID 11717410
FBXO32 up-regulates the activity of Cullin 1-RBX1-Skp1 (complex) by binding. PMID 19319192
FBXO32 destabilizes MYOD1 by binding. PMID 19319192
FBXO32 destabilizes MYOD1 by ubiquitination. PMID 19319192